EC 3.5.1.1: asparaginase (BRENDA) (part 9 of 10)
Reaction: L-asparagine + H2O = L-aspartate + NH3

Protein in Helicobacter pylori J99: ansA (Q9ZLB9) [Dhavala 2009, Gladilina 2009]
pI in Helicobacter pylori J99: recombinant protein determined by amino acid sequence 8.1 [Gladilina 2009]
pH stability in Helicobacter pylori J99: 10 HpA rapidly and irreversible loses activity at pH 10 and above, whereas lysis at pH 9.0-9.5 requires prolonged incubation [Gladilina 2009]
Crystal structure in Helicobacter pylori J99: resolution of 1.4 A. There are major differences in the active site flexible loop and in the 286-297 loop from the second subunit, which is involved in active-site formation. Accordingly, Glu289, Asn255, and Gln63 are suggested to play roles in modulating the accessibility of the active site [Dhavala 2009]
Cloning in Helicobacter pylori J99: cloned and expressed in Escherichia coli BL21 (DE3) cells [Gladilina 2009]
Purification in Helicobacter pylori J99: recombinant protein, purified 1.8fold: sonication for preparation of cell free extract, soluble fraction of cell free extract, pH 7.2 and 5.8, chromatography on SP-Sepharose, more than 60% yield [Gladilina 2009]
Names used in Helicobacter pylori J99: HPA (Helicobacter pylori L-asparaginase) [Dhavala 2009]; L-asparaginase [Dhavala 2009, Gladilina 2009]; HPA Helicobacter pylori L-asparaginase [Gladilina 2009]
Specific activity (µmol/min/mg) in Helicobacter pylori J99: 92 purified recombinant protein, pH 7.0, 37°C [Gladilina 2009]

Protein in Synechococcus elongatus: studied in [Kebeish 2016]
Substrates and products in Synechococcus elongatus: L-asparagine + H2O -> L-aspartate + NH3 [Kebeish 2016]; less than 0.5% of the activity with L-asparagine: L-glutamine, D-asparagine, D-glutamine [Kebeish 2016]
pH optimum in Synechococcus elongatus: 7.5 [Kebeish 2016]
pH range in Synechococcus elongatus: 8 (about 75% of maximum activity) [Kebeish 2016]
Temperature optimum in Synechococcus elongatus: 37 °C [Kebeish 2016]
Temperature range in Synechococcus elongatus: 45 °C (about 25% of maximum activity) [Kebeish 2016]
Cloning in Synechococcus elongatus: expression in Escherichia coli [Kebeish 2016]
Purification in Synechococcus elongatus: recombinant potein [Kebeish 2016]
Application in Synechococcus elongatus: medicine (enzyme shows antitumor proterties with IC50 values 0.036 mg/ml for MCF-7 cells, 0.037 mM/ml for HCT-116 cells, 0.046 mg/ml for Hep-G2 cells, respectively) [Kebeish 2016]

Protein in Streptomyces fradiae: studied in [El-Naggar 2016]
Substrates and products in Streptomyces fradiae: L-asparagine + H2O -> L-aspartate + NH3 [El-Naggar 2016]
KM in Streptomyces fradiae: 0.01 mM for L-asparagine (pH 8.6, 37°C) [El-Naggar 2016]
Specific activity in Streptomyces fradiae: 30.6 µmol/min/mg (pH 8.6, 37°C) [El-Naggar 2016]
Subunits in Streptomyces fradiae: x * 53000, SDS-PAGE [El-Naggar 2016]
pH optimum in Streptomyces fradiae: 8.5 [El-Naggar 2016]
Temperature optimum in Streptomyces fradiae: 40 °C [El-Naggar 2016]
Thermal stability in Streptomyces fradiae: 50 °C (half-life 185 min) [El-Naggar 2016]; 60 °C (half-life 179 min) [El-Naggar 2016]
Application in Streptomyces fradiae: medicine (L-asparaginase may significantly alter the interactions between microvascular endothelial cells, colon cancer cells, and components, resulting in colon cancer cell injury) [El-Naggar 2016]

Protein in Pyrobaculum calidifontis: studied in [Dumina 2023]
Natural substrates and products in Pyrobaculum calidifontis: L-asparagine + H2O -> L-aspartate + NH3 [Dumina 2023]
KM in Pyrobaculum calidifontis: 4.5 mM for L-asparagine (pH and temperature not specified in the publication) [Dumina 2023]
Subunits in Pyrobaculum calidifontis: dimer [Dumina 2023]
Temperature optimum in Pyrobaculum calidifontis: 100 °C (temperature optimum equal or higher 100°C) [Dumina 2023]
Thermal stability in Pyrobaculum calidifontis: 100 °C (the enzyme exhibits a half-life of 150 min in the boiling water) [Dumina 2023]
Names used in Pyrobaculum calidifontis: AIII [Dumina 2023]; L-ASNase [Dumina 2023]; L-asparaginase [Dumina 2023]; L-asparagine amidohydrolase [Dumina 2023]

Protein in Lupinus angustifolius: studied in [Wriston 1985, Chang 1981, Verma 2007]
Substrates and products in Lupinus angustifolius: L-Asn + H2O -> L-Asp + NH3 [Wriston 1985, Chang 1981]
KM in Lupinus angustifolius: 7 mM for L-asparagine [Wriston 1985, Chang 1981]
Source tissue in Lupinus angustifolius: nodule (developing) [Chang 1981]; root (tips) [Chang 1981]; seed [Chang 1981]
Molecular weight in Lupinus angustifolius: 75000 Da (gel filtration) [Wriston 1985, Chang 1981]
pH optimum in Lupinus angustifolius: 8.5 [Wriston 1985]
Storage in Lupinus angustifolius: -20°C, 30% glycerol, stable for 1 month [Chang 1981]

Protein in Bacillus sp. PG_02: studied in [Qeshmi 2015]
Substrates and products in Bacillus sp. PG_02: L-asparagine + H2O -> L-aspartate + NH3 [Qeshmi 2015]
KM in Bacillus sp. PG_02: 7.2 mM for L-asparagine (pH 7.5, 37°C) [Qeshmi 2015]
Specific activity in Bacillus sp. PG_02: 17.1 µmol/min/mg (pH 7.5, 37°C) [Qeshmi 2015]
Subunits in Bacillus sp. PG_02: x * 38000, SDS-PAGE [Qeshmi 2015]
pH optimum in Bacillus sp. PG_02: 7.5 [Qeshmi 2015]
pH range in Bacillus sp. PG_02: 5-10 [Qeshmi 2015]
Temperature optimum in Bacillus sp. PG_02: 40 °C [Qeshmi 2015]
Thermal stability in Bacillus sp. PG_02: 37 °C (half-life 32.5 min) [Qeshmi 2015]

Protein in Melioribacter roseus: studied in [Dumina 2023]
Natural substrates and products in Melioribacter roseus: L-asparagine + H2O -> L-aspartate + NH3 [Dumina 2023]
KM in Melioribacter roseus: 1.4 mM for L-asparagine (pH and temperature not specified in the publication) [Dumina 2023]
Temperature optimum in Melioribacter roseus: 70 °C [Dumina 2023]
Thermal stability in Melioribacter roseus: 90 °C (the enzyme retains 70% of its initial activity after 60 min incubation at 40°C) [Dumina 2023]
Names used in Melioribacter roseus: AII [Dumina 2023]; L-ASNase [Dumina 2023]; L-asparaginase [Dumina 2023]; L-asparagine amidohydrolase [Dumina 2023]

Protein in Pyrococcus abyssi: studied in [Dumina 2023]
Natural substrates and products in Pyrococcus abyssi: L-asparagine + H2O -> L-aspartate + NH3 [Dumina 2023]
KM in Pyrococcus abyssi: 2.05 mM for L-asparagine (pH and temperature not specified in the publication) [Dumina 2023]
Subunits in Pyrococcus abyssi: homodimer [Dumina 2023]
Temperature optimum in Pyrococcus abyssi: 80 °C [Dumina 2023]
Thermal stability in Pyrococcus abyssi: 40-100 °C (the enzyme remains active in a wide range of temperature levels 40-100 °C and retains 100% of its activity when incubated at 80°C for 5 min) [Dumina 2023]
Names used in Pyrococcus abyssi: L-ASNase [Dumina 2023]; L-asparaginase [Dumina 2023]; L-asparagine amidohydrolase [Dumina 2023]

Protein in Streptomyces thermoluteus subsp. fuscus: studied in [Dumina 2023]
Natural substrates and products in Streptomyces thermoluteus subsp. fuscus: L-asparagine + H2O -> L-aspartate + NH3 [Dumina 2023]
KM in Streptomyces thermoluteus subsp. fuscus: 1.83 mM for L-asparagine (pH and temperature not specified in the publication) [Dumina 2023]
Subunits in Streptomyces thermoluteus subsp. fuscus: homodimer [Dumina 2023]
Temperature optimum in Streptomyces thermoluteus subsp. fuscus: 64 °C [Dumina 2023]
Names used in Streptomyces thermoluteus subsp. fuscus: AII [Dumina 2023]; L-ASNase [Dumina 2023]; L-asparaginase [Dumina 2023]; L-asparagine amidohydrolase [Dumina 2023]

Protein in Thermococcus sibiricus: studied in [Dumina 2023]
Natural substrates and products in Thermococcus sibiricus: L-asparagine + H2O -> L-aspartate + NH3 [Dumina 2023]
KM in Thermococcus sibiricus: 2.8 mM for L-asparagine (pH and temperature not specified in the publication) [Dumina 2023]
Subunits in Thermococcus sibiricus: homodimer [Dumina 2023]
Temperature optimum in Thermococcus sibiricus: 90 °C [Dumina 2023]
Thermal stability in Thermococcus sibiricus: 90 °C (the enzyme retains 86% of its activity after 20 min at 90°C) [Dumina 2023]
Names used in Thermococcus sibiricus: L-ASNase [Dumina 2023]; L-asparaginase [Dumina 2023]; L-asparagine amidohydrolase [Dumina 2023]

Protein in Thermococcus zilligii: studied in [Dumina 2023]
Natural substrates and products in Thermococcus zilligii: L-asparagine + H2O -> L-aspartate + NH3 [Dumina 2023]
KM in Thermococcus zilligii: 6.08 mM for L-asparagine (pH and temperature not specified in the publication) [Dumina 2023]
Subunits in Thermococcus zilligii: homodimer [Dumina 2023]
Temperature optimum in Thermococcus zilligii: 90 °C [Dumina 2023]
Thermal stability in Thermococcus zilligii: 85 °C (the enzyme retains 70% of its activity after 2 h at 85°C) [Dumina 2023]
Names used in Thermococcus zilligii: L-ASNase [Dumina 2023]; L-asparaginase [Dumina 2023]; L-asparagine amidohydrolase [Dumina 2023]

Protein in Thermus aquaticus: studied in [Dumina 2023]
Natural substrates and products in Thermus aquaticus: L-asparagine + H2O -> L-aspartate + NH3 [Dumina 2023]
KM in Thermus aquaticus: 8.6 mM for L-asparagine (pH and temperature not specified in the publication) [Dumina 2023]
Subunits in Thermus aquaticus: monomer [Dumina 2023]
Temperature optimum in Thermus aquaticus: 75 °C [Dumina 2023]
Thermal stability in Thermus aquaticus: 85 °C (the half-life of the enzyme at 85°C is 40 min) [Dumina 2023]
Names used in Thermus aquaticus: L-ASNase [Dumina 2023]; L-asparaginase [Dumina 2023]; L-asparagine amidohydrolase [Dumina 2023]

Protein in Aspergillus fumigatus: studied in [Dutta 2015]
Substrates and products in Aspergillus fumigatus: L-asparagine + H2O -> L-aspartate + NH3 [Dutta 2015]
KM in Aspergillus fumigatus: 7.02 mM for L-asparagine (pH not specified in the publication, temperature not specified in the publication) [Dutta 2015]
Expression in Aspergillus fumigatus: up-regulated (maximal production of both enzymes is observed at 37°C, pH 5.0 and 96 h incubation time in solid state fermentation with wheat bran) [Dutta 2015]
Localisation in Aspergillus fumigatus: extracellular [Dutta 2015]
pH optimum in Aspergillus fumigatus: 9 [Dutta 2015]
Temperature optimum in Aspergillus fumigatus: 50 °C [Dutta 2015]
Thermal stability in Aspergillus fumigatus: 50 °C (1 h, 99% residual activity) [Dutta 2015]

Protein in Chlamydomonas sp.: studied in [Wriston 1985]
Substrates and products in Chlamydomonas sp.: L-Asn + H2O -> L-Asp + NH3 [Wriston 1985]
KM in Chlamydomonas sp.: 0.015 mM for L-asparagine (enzyme AG) [Wriston 1985]; 0.134 mM for L-asparagine [Wriston 1985]; 1 mM for L-asparagine (enzyme A) [Wriston 1985]
Molecular weight in Chlamydomonas sp.: 275000 Da [Wriston 1985]
pH optimum in Chlamydomonas sp.: 6.9-9.5 [Wriston 1985]

Protein in Fusarium tricinctum: studied in [Wriston 1985, Wriston 1973, Wriston 1971]
Substrates and products in Fusarium tricinctum: L-Asn + H2O -> L-Asp + NH3 [Wriston 1985, Wriston 1973, Wriston 1971]; enzyme has no antitumor activity [Wriston 1971]
KM in Fusarium tricinctum: 0.5 mM for L-asparagine [Wriston 1985, Wriston 1973]
Molecular weight in Fusarium tricinctum: 165000 Da (sucrose density gradient centrifugation) [Wriston 1985]; 160000-171000 Da (sucrose density gradient centrifugation) [Wriston 1971]
pH optimum in Fusarium tricinctum: 7.5-8.7 [Wriston 1985, Wriston 1971]

Protein in Pisum sativum: studied in [Wriston 1985, Oza 2009]
Substrates and products in Pisum sativum: L-Asn + H2O -> L-Asp + NH3 [Wriston 1985]; L-asparagine + H2O -> L-aspartic acid + NH3 [Oza 2009]
KM in Pisum sativum: 3.2-3.7 mM for L-asparagine [Wriston 1985]
Source tissue in Pisum sativum: fruit [Oza 2009]
Molecular weight in Pisum sativum: 68300 Da [Wriston 1985]
Names used in Pisum sativum: asparaginase [Oza 2009]

Protein in Tetrahymena pyriformis: studied in [Kyriakidis 1990, Verma 2007]
Substrates and products in Tetrahymena pyriformis: L-Asn + H2O -> L-Asp + NH3 [Kyriakidis 1990]; antiproliferating activity on the breast cancer cell lines T47D, BT20, and MCF-7 [Kyriakidis 1990]; protein kinase activity [Kyriakidis 1990]
Activators (+) in Tetrahymena pyriformis: Lipid (activates) [Verma 2007]
Inhibitors (-) in Tetrahymena pyriformis: D-Asn (competitive, reverses antiproliferating effect on breast cancer cells) [Kyriakidis 1990]
Localisation in Tetrahymena pyriformis: microsome [Verma 2007]

Protein in Erwinia sp.: studied in [Verma 2007]
Substrates and products in Erwinia sp.: L-asparagine + H2O -> L-aspartate + NH3 [Verma 2007]; does not hydrolyse L-glutamine [Verma 2007]
KM in Erwinia sp.: 2.8 mM for L-asparagine [Verma 2007]
Subunits in Erwinia sp.: hexamer [Verma 2007]
pH optimum in Erwinia sp.: 9.2 [Verma 2007]
Temperature range in Erwinia sp.: 77 °C (the enzyme follows linear kinetics, even at 77°C) [Verma 2007]

Protein in Pectobacterium atrosepticum: Q6Q4F4 [Papageorgiou 2008]
Substrates and products in Pectobacterium atrosepticum: L-asparagine + H2O -> L-aspartic acid + NH3 [Papageorgiou 2008]; L-glutamine + H2O -> L-glutamic acid + NH3 [Papageorgiou 2008]
Subunits in Pectobacterium atrosepticum: homotetramer (crystal structure) [Papageorgiou 2008]
Stability in Pectobacterium atrosepticum: 1 h at 23°C in 2 M urea leads to a 100% decrease of activity, presence of L-Asp increased the stability [Papageorgiou 2008]; 3 min at 35°C leads to a 60% irreversible decrease of activity, presence of L-Asp increases the stability [Papageorgiou 2008]
Names used in Pectobacterium atrosepticum: L-asparaginase [Papageorgiou 2008]

Protein in Brevibacillus brevis: L-asparaginase cultivated in the presence of the oxygen vectors liquid paraffin, silicone oil, and n-dodecane [Narta 2011]
Activators (+) in Brevibacillus brevis: liquid paraffin (6% (v/v) results in 34% increase in the L-asparaginase activity accompanied by a 48% increase in the production of cell mass at a 10 l scale) [Narta 2011]; n-dodecane (exhibit a stimulatory effect in L-asparaginase activity, ca. 104% compared to control) [Narta 2011]; silicone oil (exhibit a stimulatory effect in L-asparaginase activity, ca. 108% compared to control) [Narta 2011]
pH optimum in Brevibacillus brevis: 6.5 (assay at) [Narta 2011]
Temperature optimum in Brevibacillus brevis: 37 °C (assay at) [Narta 2011]
Names used in Brevibacillus brevis: L-asparaginase [Narta 2011]

Protein in Nocardia levis: isolated from laterite soils of Guntur region, India [Kavitha 2012]
Natural substrates and products in Nocardia levis: L-asparagine + H2O -> L-aspartate + NH3 [Kavitha 2012]
Activators (+) in Nocardia levis: cell disrupting agents EDTA, lysozyme, and penicillin-G enhance the release of L-asparaginase from the cell culture [Kavitha 2012]
Source tissue in Nocardia levis: cell suspension culture (optimization of production of L-asparaginase by strain MK-VL_113. Optimal production at pH 7.0 and 30°C in a 72 h old culture in modified ISP-5 medium containing yeast extract, tryptone, or L-asparagine at 1-1.5% w/v as nitrogen source and 2% glycerol as carbon source, overview) [Kavitha 2012]
pH optimum in Nocardia levis: 7.5 (assay at) [Kavitha 2012]
Temperature optimum in Nocardia levis: 37 °C (assay at) [Kavitha 2012]
Names used in Nocardia levis: L-asparaginase [Kavitha 2012]

Protein in Escherichia coli EC-I: EC-I [Wriston 1973]
Substrates and products in Escherichia coli EC-I: beta-cyano-L-Ala + H2O -> ? (beta-cyano-L-Ala) [Wriston 1973]; beta-cyano-L-Ala + H2O -> ? (at 2.4% of the activity with L-Asn) [Wriston 1973]; D-Asn + H2O -> D-Asp + NH3 (at 5% of the activity with L-Asn) [Wriston 1973]; L-Asn + H2O -> L-Asp + NH3 [Wriston 1973]; L-Gln + H2O -> L-Glu + NH3 (at 4% of the activity with L-asparagine) [Wriston 1973]

Protein in Neonectria obtusispora MB-20: MB-20 [Raha 1990]
Natural substrates and products in Neonectria obtusispora MB-20: L-Asn + H2O -> L-Asp + NH3 (constitutive enzyme) [Raha 1990]
Substrates and products in Neonectria obtusispora MB-20: D-Asn + H2O -> D-Asp + NH3 (no activity) [Raha 1990]; L-Asn + H2O -> L-Asp + NH3 [Raha 1990]; L-Gln + H2O -> L-Glu + NH3 (no activity) [Raha 1990]; poly-L-asparagine + H2O -> ? (at 21.7% of the activity with L-Asn) [Raha 1990]

Protein in Pseudomonas stutzeri MB-405: MB-405 [Manna 1995]
Substrates and products in Pseudomonas stutzeri MB-405: beta-cyano-L-Ala + H2O -> ? (9.5% of the activity with L-Asn) [Manna 1995]; L-Asn + H2O -> L-Asp + NH3 [Manna 1995]; L-aspartic acid beta-hydroxamate + H2O -> L-Asp + hydroxylamine (11% of the activity with L-Asn) [Manna 1995]; L-Gln + H2O -> L-Glu + NH3 [Manna 1995]; enzyme has antitumor activity [Manna 1995]

Protein in Helicobacter pylori CCUG 17874: B6ZCD8 (CCUG 17874) [Cappelletti 2008]; I0ZIE0 [Maggi 2015a]
Natural substrates and products in Helicobacter pylori CCUG 17874: L-asparagine + H2O -> L-aspartate + NH3 (strongly preferred substrate) [Maggi 2015a]; L-glutamine + H2O -> L-glutamic acid + NH3 [Maggi 2015a]
Substrates and products in Helicobacter pylori CCUG 17874: L-asparagine + H2O -> L-aspartic acid + NH3 [Cappelletti 2008]; L-glutamine + H2O -> L-glutamic acid + NH3 [Cappelletti 2008]

Protein in Asparagus officinalis: comprehensive comparison shows that the Asparagus officinalis A7 variety has the highest asparaginase activity, while A1 has the lowest, regardless of the tissue type [Yingyan 2010]
Source tissue in Asparagus officinalis: leaf (activity in all tested varieties is significantly higher in roots than in spears and leaves) [Yingyan 2010]; comprehensive comparison shows that the Asparagus officinalis A7 variety has the highest asparaginase activity, while A1 has the lowest, regardless of the tissue type [Yingyan 2010]; root (activity in all tested varieties is significantly higher in roots than in spears and leaves) [Yingyan 2010]; spear (activity in all tested varieties is significantly higher in roots than in spears and leaves) [Yingyan 2010]
Application in Asparagus officinalis: medicine (asparaginase is one of the important bioactive compounds, which have curative effects in cancer treatment) [Yingyan 2010]

Protein in Streptomyces tendae: TK-VL_333 [Kavitha 2010]
Specific activity in Streptomyces tendae: 51.7 µmol/min/mg (after Sephadex G-100 gel filtration, 37°C, pH not specified in this publication) [Kavitha 2010]
Source tissue in Streptomyces tendae: isolated from laterite soil samples of Guntar region [Kavitha 2010]
Molecular weight in Streptomyces tendae: 97400 Da (SDS-PAGE) [Kavitha 2010]
Temperature optimum in Streptomyces tendae: 37 °C (assay at) [Kavitha 2010]
Purification in Streptomyces tendae: to homogeneity by ammonium sulfate precipitation, Sephadex G-100, and CM-Sephadex G-50 gel filtration, 87.2fold purity with 25.7% recovery [Kavitha 2010]

Protein in Stenotrophomonas geniculata: studied in [Wriston 1985]
Molecular weight in Stenotrophomonas geniculata: 96000 Da (enzyme A) [Wriston 1985]; 135000 Da (enzyme AG) [Wriston 1985]
pH optimum in Stenotrophomonas geniculata: 9 (broad, enzyme A) [Wriston 1985]; 9.5 (broad, enzyme AG) [Wriston 1985]

Protein in Gallus gallus: studied in [Wriston 1973]
Substrates and products in Gallus gallus: L-Asn + H2O -> L-Asp + NH3 [Wriston 1973]
KM in Gallus gallus: 0.06 mM for Asn [Wriston 1973]
Source tissue in Gallus gallus: liver [Wriston 1973]
Molecular weight in Gallus gallus: 306000 Da (gel filtration) [Wriston 1973]

Protein in Pseudomonas sp.: P-210; GG13 [Wriston 1973]; 7A [Zhang 1995]
Substrates and products in Pseudomonas sp.: L-Asn + H2O -> L-Asp + NH3 [Wriston 1973, Zhang 1995]
Molecular weight in Pseudomonas sp.: 118000 Da (gel filtration) [Wriston 1973]; 122000 Da (ultracentrifugation) [Wriston 1973]

Protein in Streptomyces griseus: studied in [Wriston 1973, Hatanaka 2011]
Substrates and products in Streptomyces griseus: L-Asn + H2O -> L-Asp + NH3 [Wriston 1973]
Cloning in Streptomyces griseus: Streptomyces library screening, cloning, and functional overexpression without artificial signal peptide in Streptomyces lividans using a hyperexpression vector pTONA5a [Hatanaka 2011]
Names used in Streptomyces griseus: L-asparaginase [Hatanaka 2011]; SGR ASNase [Hatanaka 2011]

Protein in Pseudomonas aeruginosa 50071: 50071 [Abdel-Fattah 2002]; solid state fermentation [El-Bessoumy 2004]; studied in [Verma 2007]
Natural substrates and products in Pseudomonas aeruginosa 50071: L-Asn + H2O -> L-Asp + NH3 [El-Bessoumy 2004]; L-asparagine + H2O -> L-aspartate + NH3 [El-Bessoumy 2004]

Protein in Dickeya chrysanthemi 3937: Q6Q4F3 [Kotzia 2006]
Natural substrates and products in Dickeya chrysanthemi 3937: L-asparagine + H2O -> L-aspartate + NH3 [Kotzia 2006]
Substrates and products in Dickeya chrysanthemi 3937: L-Gln + H2O -> L-Glu + NH3 [Kotzia 2006]; Nalpha-acetyl-L-Asn + H2O -> Nalpha-acetyl-L-Asp + NH3 [Kotzia 2006]; succinamic acid + H2O -> succinate + NH3 [Kotzia 2006]

Protein in Rhodotorula mucilaginosa: studied in [Verma 2007]
Metals and ions in Rhodotorula mucilaginosa: Mg2+ (activates) [Verma 2007]
Inhibitors (-) in Rhodotorula mucilaginosa: Fe2+ [Verma 2007]; Pb2+ [Verma 2007]
Source tissue in Rhodotorula mucilaginosa: enzyme activity is highest during the exponential phase of growth [Verma 2007]

Protein in Rhodotorula toruloides: studied in [Verma 2007]
Localisation in Rhodotorula toruloides: extracellular [Verma 2007]
Subunits in Rhodotorula toruloides: homodimer [Verma 2007]
pH optimum in Rhodotorula toruloides: 6.4 [Verma 2007]
Temperature optimum in Rhodotorula toruloides: 37 °C [Verma 2007]

Protein in Bacillus licheniformis MTCC 429: ansA (R4L284) [Sudhir 2014]
Natural substrates and products in Bacillus licheniformis MTCC 429: L-asparagine + H2O -> L-aspartate + NH3 (100% activity) [Sudhir 2014]; L-aspartic acid + NH3 -> ? (less than 3% activity compared to L-asparagine) [Sudhir 2014]; L-glutamine + H2O -> L-glutamate + NH3 (less than 1% activity compared to L-asparagine) [Sudhir 2014]; no activity with D-asparagine monohydrate and L-glutamic acid [Sudhir 2014]

Protein in Thermococcus gammatolerans EJ3: asnA (C5A6Q4) [Zuo 2014]
Natural substrates and products in Thermococcus gammatolerans EJ3: L-asparagine + H2O -> L-aspartate + NH3 (best substrate) [Zuo 2014]
Substrates and products in Thermococcus gammatolerans EJ3: D-asparagine + H2O -> D-aspartate + NH3 [Zuo 2014]; D-glutamine + H2O -> D-glutamate + NH3 [Zuo 2014]; L-glutamine + H2O -> L-glutamate + NH3 [Zuo 2014]

Protein in Citrobacter freundii: studied in [Wriston 1985]
Substrates and products in Citrobacter freundii: L-Asn + H2O -> L-Asp + NH3 [Wriston 1985]
KM in Citrobacter freundii: 0.029 mM for L-asparagine [Wriston 1985]
Molecular weight in Citrobacter freundii: 140000 Da [Wriston 1985]

Protein in Klebsiella aerogenes: studied in [Wriston 1985]
Substrates and products in Klebsiella aerogenes: L-Asn + H2O -> L-Asp + NH3 [Wriston 1985]
Molecular weight in Klebsiella aerogenes: 141000 Da [Wriston 1985]
pH optimum in Klebsiella aerogenes: 7-8.2 [Wriston 1985]

Protein in Acinetobacter glutaminasificans: studied in [Wriston 1973]
Substrates and products in Acinetobacter glutaminasificans: L-Asn + H2O -> L-Asp + NH3 [Wriston 1973]
Molecular weight in Acinetobacter glutaminasificans: 97000 Da (gel filtration) [Wriston 1973]; 130000 Da (ultracentrifugation) [Wriston 1973]

Protein in Mycolicibacterium phlei: studied in [Wriston 1973, Verma 2007]
Substrates and products in Mycolicibacterium phlei: L-Asn + H2O -> L-Asp + NH3 [Wriston 1973]; L-asparagine + H2O -> L-aspartate + NH3 [Verma 2007]
KM in Mycolicibacterium phlei: 0.7 mM for L-asparagine [Verma 2007]

Protein in Capsicum annuum / Datura inoxia: studied in [Oza 2009]
Substrates and products in Capsicum annuum / Datura inoxia: L-asparagine + H2O -> L-aspartic acid + NH3 [Oza 2009]
Source tissue in Capsicum annuum / Datura inoxia: fruit [Oza 2009]
Names used in Capsicum annuum / Datura inoxia: asparaginase [Oza 2009]

Protein in Solanum lycopersicum / Tamarindus indica: studied in [Oza 2009]
Substrates and products in Solanum lycopersicum / Tamarindus indica: L-asparagine + H2O -> L-aspartic acid + NH3 [Oza 2009]
Source tissue in Solanum lycopersicum / Tamarindus indica: leaf [Oza 2009]
Names used in Solanum lycopersicum / Tamarindus indica: asparaginase [Oza 2009]

Protein in Streptomyces avermitilis / Streptomyces coelicolor: studied in [Hatanaka 2011]
Cloning in Streptomyces avermitilis / Streptomyces coelicolor: Streptomyces library screening and cloning, overexpression without artificial signal peptide in Streptomyces lividans using a hyperexpression vector pTONA5a is not successful [Hatanaka 2011]
Names used in Streptomyces avermitilis / Streptomyces coelicolor: L-asparaginase [Hatanaka 2011]; SGR ASNase [Hatanaka 2011]

Protein in Streptomyces thermoluteus: subsp. fuscus [Hatanaka 2011]
Cloning in Streptomyces thermoluteus: Streptomyces library screening, cloning, and functional overexpression without artificial signal peptide in Streptomyces lividans using a hyperexpression vector pTONA5a [Hatanaka 2011]
Names used in Streptomyces thermoluteus: 14270 ASNase [Hatanaka 2011]; L-asparaginase [Hatanaka 2011]

Protein in Rhizomucor miehei CAU432: W0G253 [Huang 2014a]
Natural substrates and products in Rhizomucor miehei CAU432: L-asparagine + H2O -> L-aspartate + NH3 (highest specificity for L-asparagine) [Huang 2014a]
Substrates and products in Rhizomucor miehei CAU432: D-asparagine + H2O -> D-aspartate + NH3 (negligible activity) [Huang 2014a]; L-glutamine + H2O -> L-glutamate + NH3 (negligible activity) [Huang 2014a]

Protein in Aspergillus terreus: studied in [Wriston 1973, Verma 2007]
Substrates and products in Aspergillus terreus: L-Asn + H2O -> L-Asp + NH3 [Wriston 1973]
Source tissue in Aspergillus terreus: the lowest L-asparaginase production levels is found in the presence of glutamine and urea as nitrogen sources [Verma 2007]

References:
[Wriston 1985] Wriston, J.C. Asparaginase (1985), Methods Enzymol., 113, 608-618.
[Chang 1981] Chang, K.S.; Farnden, K.J.F. Purification and properties of asparaginase from Lupinus arboreus and Lupinus angustifolius (1981), Arch. Biochem. Biophys., 208, 49-58.
[Wriston 1973] Wriston, J.C.; Yellin, T.O. L-Asparaginase: a review (1973), Adv. Enzymol. Relat. Areas Mol. Biol., 39, 185-248.
[Wriston 1971] Wriston, J.C. L-Asparaginase (1971), The Enzymes, 3rd Ed. (Boyer, P. D. , ed. ), 4, 101-121.
[Kyriakidis 1990] Kyriakidis, D.A.; Tsirka, S.A.E.; Tsavdaridis, I.K.; Iliadis, S.N.; Kortsaris, A.H. Antiproliferative activity of L-asparaginase of Tetrahymena pyriformis on human breast cancer cell lines (1990), Mol. Cell. Biochem., 96, 137-142.
[Raha 1990] Raha, S.K.; Roy, S.K.; Dey, S.K.; Chakrabarty, S.L. Purification and properties of an L-asparaginase from Cylindrocarpon obtusisporum MB-10 (1990), Biochem. Int., 21, 987-1000.
[Manna 1995] Manna, S.; Sinha, A.; Sadhukhan, R.; Chakrabarty, S.L. Purification, characterization and antitumor activity of L-asparaginase isolated from Pseudomonas stutzeri MB-405 (1995), Curr. Microbiol., 30, 291-298.
[Zhang 1995] Zhang, N.; Clarke, F.; di Trapani, G.; Keough, D.; Beacham, I. Guinea pig serum L-asparaginase: purification, and immunological relationship to liver L-asparaginase and serum L-asparaginases in other mammals (1995), Comp. Biochem. Physiol. B, 112, 607-612.
[Abdel-Fattah 2002] Abdel-Fattah, Y.R.; Olama, Z.A. L-asparaginase production by Pseudomonas aeruginosa in solid-state culture: evaluation and optimization of culture conditions using factorial designs (2002), Process Biochem., 38, 115-122.
[El-Bessoumy 2004] El-Bessoumy, A.A.; Sarhan, M.; Mansour, J. Production, isolation, and purification of L-asparaginase from Pseudomonas aeruginosa 50071 using solid-state fermentation (2004), J. Biochem. Mol. Biol., 37, 387-393.
[Kotzia 2006] Kotzia, G.A.; Labrou, N.E. L-Asparaginase from Erwinia chrysanthemi 3937: cloning, expression and characterization (2006), J. Biotechnol., 127, 657-669.
[Verma 2007] Verma, N.; Kumar, K.; Kaur, G.; Anand, S. L-asparaginase: a promising chemotherapeutic agent (2007), Crit. Rev. Biotechnol., 27, 45-62.
[Cappelletti 2008] Cappelletti, D.; Chiarelli, L.R.; Pasquetto, M.V.; Stivala, S.; Valentini, G.; Scotti, C. Helicobacter pylori L-asparaginase: a promising chemotherapeutic agent (2008), Biochem. Biophys. Res. Commun., 377, 1222-1226.
[Papageorgiou 2008] Papageorgiou, A.C.; Posypanova, G.A.; Andersson, C.S.; Sokolov, N.N.; Krasotkina, J. Structural and functional insights into Erwinia carotovora L-asparaginase (2008), FEBS J., 275, 4306-4316.
[Oza 2009] Oza, V.P.; Trivedi, S.D.; Parmar, P.P.; Subramanian, R.B. Withania somnifera (Ashwagandha): a novel source of L-asparaginase (2009), J. Integr. Plant Biol., 51, 201-206.
[Dhavala 2009] Dhavala, P.; Papageorgiou, A.C. Structure of Helicobacter pylori L-asparaginase at 1.4 A resolution (2009), Acta Crystallogr. Sect. D, 65, 1253-1261.
[Yingyan 2010] Yingyan, H.; Shuangxi, F.; Jihong, C.; Jie, F. Studies on the activity of Asparaginase in Asparagus officinalis L. plant (2010), Acta Hortic., 856, 129-132.
[Gladilina 2009] Gladilina, Y.; Sokolov, N.; Krasotkina, J. Cloning, expression, and purification of Helicobacter pylori L-asparaginase (2009), Biochemistry (Moscow) Suppl. Ser. B, 3, 89-91.
[Narta 2011] Narta, U.; Roy, S.; Kanwar, S.S.; Azmi, W. Improved production of L-asparaginase by Bacillus brevis cultivated in the presence of oxygen-vectors (2011), Biores. Technol., 102, 2083-2085.
[Kavitha 2010] Kavitha, A.; Vijayalakshmi, M. Optimization and purification of L-asparaginase produced by Streptomyces tendae TK-VL_333 (2010), Z. Naturforsch. C, 65 C, 528-531.
[Hatanaka 2011] Hatanaka, T.; Usuki, H.; Arima, J.; Uesugi, Y.; Yamamoto, Y.; Kumagai, Y.; Yamasato, A.; Mukaihara, T. Extracellular production and characterization of two Streptomyces L-asparaginases (2011), Appl. Biochem. Biotechnol., 163, 836-844.
[Kavitha 2012] Kavitha, A.; Vijayalakshmi, M. A study on L-asparaginase of Nocardia levis MK-VL_113 (2012), ScientificWorldJournal, 2012, 160434.
[Sudhir 2014] Sudhir, A.P.; Dave, B.R.; Prajapati, A.S.; Panchal, K.; Patel, D.; Subramanian, R.B. Characterization of a recombinant glutaminase-free L-asparaginase (ansA3) enzyme with high catalytic activity from Bacillus licheniformis (2014), Appl. Biochem. Biotechnol., 174, 2504-2515.
[Huang 2014a] Huang, L.; Liu, Y.; Sun, Y.; Yan, Q.; Jiang, Z. Biochemical characterization of a novel L-Asparaginase with low glutaminase activity from Rhizomucor miehei and its application in food safety and leukemia treatment (2014), Appl. Environ. Microbiol., 80, 1561-1569.
[Zuo 2014] Zuo, S.; Xue, D.; Zhang, T.; Jiang, B.; Mu, W. Biochemical characterization of an extremely thermostable l-asparaginase from Thermococcus gammatolerans EJ3 (2014), J. Mol. Catal. B, 109, 122-129.
[Maggi 2015a] Maggi, M.; Chiarelli, L.R.; Valentini, G.; Scotti, C. Engineering of Helicobacter pylori L-asparaginase: characterization of two functionally distinct groups of mutants (2015), PLoS ONE, 10, e0117025.
[Qeshmi 2015] Qeshmi, F.; Rahimzadeh, M.; Javadpour, S.; Poodat, M. Intracellular L-asparaginase from Bacillus sp. PG02 Purification, biochemical characterization and evaluation of optimum pH and temperature (2015), Am. J. Biochem. Biotechnol., 12, 12-19 .
[Dutta 2015] Dutta, S.; Ghosh, S.; Pramanik, S. L-asparaginase and L-glutaminase from Aspergillus fumigatus WL002 Production and some physicochemical properties (2015), Appl. Biochem. Microbiol., 51, 425-431 .
[Kebeish 2016] Kebeish, R.; El-Sayed, A.; Fahmy, H.; Abdel-Ghany, A. Molecular cloning, biochemical characterization, and antitumor properties of a novel L-asparaginase from Synechococcus elongatus PCC6803 (2016), Biochemistry (Moscow), 81, 1173-1181 .
[El-Naggar 2016] El-Naggar, N.E.; Deraz, S.F.; Soliman, H.M.; El-Deeb, N.M.; El-Ewasy, S.M. Purification, characterization, cytotoxicity and anticancer activities of L-asparaginase, anti-colon cancer protein, from the newly isolated alkaliphilic Streptomyces fradiae NEAE-82 (2016), Sci. Rep., 6, 32926 .
[Dumina 2023] Dumina, M.; Zhgun, A. Thermo-L-asparaginases from the role in the viability of thermophiles and hyperthermophiles at high temperatures to a molecular understanding of their thermoactivity and thermostability (2023), Int. J. Mol. Sci., 24, 2674.